A mathematical model

Compartments: compartment (size 1)

Species
- fII: initial 1.4e-06
- fIX: initial 9e-08
- fVII: initial 1e-08
- R-warfarin: symbol R_warfarin; initial 0.4; fixed
- S-warfarin: symbol S_warfarin; initial 0.4; fixed
- fX: initial 1.6e-07
- Protein-C: symbol Protein_C; initial 6e-08
- Protein-S: symbol Protein_S; initial 1.4e-07

Reactions
1. R01_fII_decay: fII => (nothing)
   rate = compartment * function_for_decay(fII, fII_half_life)
2. R02_fII_formation: (nothing) => fII
   rate = compartment * function_for_formation(fII_half_life, formation_rate, k_fII)
3. R03_fIX_decay: fIX => (nothing)
   rate = compartment * function_for_decay(fIX, fIX_half_life)
4. R04_fIX_formation: (nothing) => fIX
   rate = compartment * function_for_formation(fIX_half_life, formation_rate, k_fIX)
5. R05_fVII_decay: fVII => (nothing)
   rate = compartment * function_for_decay(fVII, fVII_half_life)
6. R06_fVII_formation: (nothing) => fVII
   rate = compartment * function_for_formation(fVII_half_life, formation_rate, k_fVII)
7. R07_R_warfarin_decay: R-warfarin => (nothing)
   rate = compartment * function_for_decay(R_warfarin, R_warfarin_half_life)
8. R08_S_warfarin_decay: S-warfarin => (nothing)
   rate = compartment * function_for_decay(S_warfarin, S_warfarin_half_life)
9. R09_fX_decay: fX => (nothing)
   rate = compartment * function_for_decay(fX, fX_half_life)
10. R10_fX_formation: (nothing) => fX
   rate = compartment * function_for_formation(fX_half_life, formation_rate, k_fX)
11. R11_Protein_C_decay: Protein-C => (nothing)
   rate = compartment * function_for_decay(Protein_C, Protein_C_half_life)
12. R12_Protein_C_formation: (nothing) => Protein-C
   rate = compartment * function_for_formation(Protein_C_half_life, formation_rate, k_Protein_C)
13. R13_Protein_S_decay: Protein-S => (nothing)
   rate = compartment * function_for_decay(Protein_S, Protein_S_half_life)
14. R14_Protein_S_formation: (nothing) => Protein-S
   rate = compartment * function_for_formation(Protein_S_half_life, formation_rate, k_Protein_S)

Rules and equations
- formation_rate = ((R_warfarin + 3.25 * S_warfarin)^2 + 1)^(-1)
- curve_relative_II = fII / 0.08
- curve_relative_VII = fVII / 0.08
- curve_relative_IX = fIX / 0.08
- curve_relative_X = fX / 0.08
- curve_relative_C = Protein_C / 0.08
- curve_relative_s = Protein_S / 0.08

Functions
- function_for_decay(species, t_half_life) = species * ln(2) / t_half_life
- function_for_formation(t_half_life, formation_rate, k_factor) = k_factor * ln(2) / t_half_life / (formation_rate + 1)

Parameters
fII_half_life = 57; fIX_half_life = 25.5; fVII_half_life = 5; fX_half_life = 37.5; Protein_C_half_life = 9; Protein_S_half_life = 60; R_warfarin_half_life = 45; S_warfarin_half_life = 29; k_fII = 0.1; k_fIX = 0.1; k_fVII = 0.1; k_fX = 0.1
k_Protein_C (k_Protein-C) = 0.1; k_Protein_S (k_Protein-S) = 0.1

Events
- event: when time >= 760, set R_warfarin = 0, S_warfarin = 0

This is Burghaus2014 - Simulating blood coagulation factor Xa inhibitors (BioModels MODEL1807180005).

Publication: PMID 25426077
Annotated as: GO:0007596

Mathematical model of blood coagulation factors II, VII, IX and X as well as protein C and protein S and the effect of warfarin on kinetic rates.
Publication: Computational investigation of potential dosing schedules for a switch of medication from warfarin to rivaroxaban-an oral, direct Factor Xa inhibitor. | Burghaus R, Coboeken K, Gaub T, Niederalt C, Sensse A, Siegmund HU, Weiss W, Mueck W, Tanigawa T, Lippert J | Frontiers in physiology , 1/ 2014 , Volume 5 , pages: 417 , PubMed ID: 25426077 | Bayer HealthCare Wuppertal, Germany. | The long-lasting anticoagulant effect of vitamin K antagonists can be problematic in cases of adverse drug reactions or when patients are switched to another anticoagulant therapy. The objective of this study was to examine in silico the anticoagulant effect of rivaroxaban, an oral, direct Factor Xa inhibitor, combined with the residual effect of discontinued warfarin. Our simulations were based on the recommended anticoagulant dosing regimen for stroke prevention in patients with atrial fibrillation. The effects of the combination of discontinued warfarin plus rivaroxaban were simulated using an extended version of a previously validated blood coagulation computer model. A strong synergistic effect of the two distinct mechanisms of action was observed in the first 2-3 days after warfarin discontinuation; thereafter, the effect was close to additive. Nomograms for the introduction of rivaroxaban therapy after warfarin discontinuation were derived for Caucasian and Japanese patients using safety and efficacy criteria described previously, together with the coagulation model. The findings of our study provide a mechanistic pharmacologic rationale for dosing schedules during the therapy switch from warfarin to rivaroxaban and support the switching strategies as outlined in the Summary of Product Characteristics and Prescribing Information for rivaroxaban.